SBML model, repository sybila/biodivine-boolean-models: Yeast Apoptosis (part 2 of 2)

Publication: PMID 23233838

Programmed cell death (PCD) is an essential cellular mechanism that is evolutionary conserved, mediated through various pathways and acts by integrating different stimuli. Many diseases such as neurodegenerative diseases and cancers are found to be caused by, or associated with, regulations in the cell death pathways. Yeast Saccharomyces cerevisiae, is a unicellular eukaryotic organism that shares with human cells components and pathways of the PCD and is therefore used as a model organism. Boolean modeling is becoming promising approach to capture qualitative behavior and describe essential properties of such complex networks. Here we present large literature-based and to our knowledge first Boolean model that combines pathways leading to apoptosis (a type of PCD) in yeast. Analysis of the yeast model confirmed experimental findings of anti-apoptotic role of Bir1p and pro-apoptotic role of Stm1p and revealed activation of the stress protein kinase Hog proposing the maximal level of activation upon heat stress. In addition we extended the yeast model and created an in silico humanized yeast in which human pro- and anti-apoptotic regulators Bcl-2 family and Valosin-contain protein (VCP) are included in the model. We showed that accumulation of Bax in silico humanized yeast shows apoptotic markers and that VCP is essential target of Akt Signaling. The presented Boolean model provides comprehensive description of yeast apoptosis network behavior. Extended model of humanized yeast gives new insights of how complex human disease like neurodegeneration can initially be tested.

- HOG1-Dep [cytosol]: level 1 if S_64 = 1; otherwise 0
   inputs: HOG1 [cytosol] (activates)
   *HOG1 positively regulates HOG1-Dep
- H2B [cytosol]: level 1 if S_31 = 1 or S_61 = 1 or S_29 = 1 or S_73 = 1 or S_24 = 1; otherwise 0
   inputs: HOS3 [cytosol] (activates), NUC1-NUC [cytosol] (activates), AIF1-NUC [cytosol] (activates), RPD3 [cytosol] (activates), STE20-NUC [cytosol] (activates)
   *AIF1-NUC positively regulates H2B *HOS3 positively regulates H2B *NUC1-NUC positively regulates H2B *RPD3 positively regulates H2B  *STE20-NUC positively re
- BIR1 [cytosol]: level 1 if not (S_48 = 1); otherwise 0
   inputs: NMA111-NUC [cytosol] (inhibits)
   *NMA111-NUC negatively regulates BIR1 [1,2]
- FIS1 [cytosol]: level 1 if S_52 = 1; otherwise 0
   inputs: HK [extracellular] (activates)
   *Housekeeping positively regulates FIS1
- MT-Frag [cytosol]: level 1 if S_39 = 1 and not (S_30 = 1) or S_1 = 1 and not (S_18 = 1) or S_9 = 1; otherwise 0
   inputs: H2O2 [extracellular] (activates), FIS1 [cytosol] (inhibits), MT-ALT [cytosol] (activates), MDV1 [cytosol] (activates), DRE2_TAH18 [cytosol] (inhibits)
   *FIS1 negatively regulates MT-Frag *DRE2_TAH18 negatively regulates MT-Frag *MT-ALT positively regulates MT-Frag *H2O2 positively regulates MT-Frag *MDV1 positively regulates MT-Frag
- CDC48 [cytosol]: level 1 if S_52 = 1; otherwise 0
   inputs: HK [extracellular] (activates)
   *Housekeeping positively regulates CDC48
- RAS2 [cytosol]: level 1 if S_42 = 1 or S_25 = 1; otherwise 0
   inputs: TOR1 [cytosol] (activates), RedActinDyn [extracellular] (activates)
   *RedActinDyn positively regulates RAS2 *TOR1 positively regulates RAS2
- ROS-MT [cytosol]: level 1 if S_11 = 1 and not (S_8 = 1); otherwise 0
   inputs: SOD2 [cytosol] (inhibits), NDI1 [cytosol] (activates)
   NDI1 positively regulates ROS-MT in the absence of SOD2 NDI1 positively regulates ROS-MT in the absence of SOD2
- MSN2-4 [cytosol]: level 1 if S_43 = 1; otherwise 0
   inputs: PKA [cytosol] (activates)
   PKA positively regulates MSN2-4.
- AIF1-NUC [cytosol]: level 1 if S_49 = 1; otherwise 0
   inputs: AIF1-MT [cytosol] (activates)
   *AIF1-MT positively regulates AIF1-NUC
- TOR1 [cytosol]: level 1 if S_16 = 1; otherwise 0
   inputs: Stress [extracellular] (activates)
   *Stress positively regulates TOR1
- DNA-Frag [cytosol]: level 1 if S_54 = 1 or not (S_69 = 1 or S_54 = 1); otherwise 0
   inputs: STM1-NUC [cytosol] (inhibits), Tat-D [cytosol] (activates)
   Tat-D activates DNA-frag [1,2]. STM1-NUC deactivates DNA-Fra [1,3].
- CytC-CYT [cytosol]: level 1 if S_20 = 1 or S_66 = 1; otherwise 0
   inputs: CDC48 [cytosol] (activates), CytC-MT [cytosol] (activates)
   *CDC48 positively regulates CytC-CYT CytC-MT positively regulates CytC-CYT
- RPD3 [cytosol]: level 1 if S_16 = 1; otherwise 0
   inputs: Stress [extracellular] (activates)
   *Stress positively regulates RPD3
- DRE2_TAH18 [cytosol]: level 1 if S_52 = 1; otherwise 0
   inputs: HK [extracellular] (activates)
   *Housekeeping positively regulates DRE2_TAH18
- STE20-NUC [cytosol]: level 1 if S_34 = 1; otherwise 0
   inputs: STE20-CYT [cytosol] (activates)
   *STE20-CYT positively regulates STE20-NUC
- STE20-CYT [cytosol]: level 1 if S_35 = 1; otherwise 0
   inputs: MAPK [cytosol] (activates)
   *MAPK positively regulates STE20-CYT
- MAPK [cytosol]: level 1 if S_26 = 1; otherwise 0
   inputs: Mating [extracellular] (activates)
   *Mating pheromone positively regulates MAPK
- Apoptosis [cytosol]: level 1 if S_46 = 1 and (not (S_57 = 1) or not (S_39 = 1) or not (S_17 = 1) or not (S_6 = 1) or not (S_56 = 1) or not (S_58 = 1)) and not (S_17 = 1 and S_6 = 1 and S_58 = 1) or S_32 = 1 and (not (S_57 = 1) or not (S_39 = 1) or not (S_17 = 1) or not (S_56 = 1) or not (S_58 = 1)) and not (S_6 = 1) or S_17 = 1 and not (S_57 = 1) and not (S_39 = 1) and not (S_6 = 1) and not (S_56 = 1) and not (S_58 = 1) or S_27 = 1 and (not (S_57 = 1) or not (S_39 = 1) or not (S_17 = 1) or not (S_6 = 1) or not (S_56 = 1) or not (S_58 = 1) or S_57 = 1 and S_39 = 1 and S_17 = 1 and S_56 = 1 and S_58 = 1) or S_67 = 1 and (not (S_57 = 1) or not (S_39 = 1) or not (S_17 = 1) or not (S_6 = 1) or not (S_56 = 1) or not (S_58 = 1) or S_57 = 1 and S_39 = 1 and S_17 = 1 and S_56 = 1) or S_6 = 1 and ((not (S_57 = 1) or not (S_39 = 1) or not (S_17 = 1) or not (S_56 = 1)) and not (S_58 = 1) or S_39 = 1 and S_58 = 1 and not (S_57 = 1) and not (S_67 = 1) and not (S_27 = 1)) or S_57 = 1 and (not (S_39 = 1) or not (S_17 = 1) or not (S_56 = 1) or not (S_58 = 1)) and not (S_6 = 1) or S_39 = 1 and (not (S_57 = 1) or not (S_17 = 1) or not (S_56 = 1) or not (S_58 = 1)) and not (S_6 = 1) or S_58 = 1 and (not (S_57 = 1) or not (S_39 = 1) or not (S_17 = 1) or not (S_56 = 1)) and not (S_6 = 1) or S_2 = 1 and (S_32 = 1 or (not (S_57 = 1) or not (S_39 = 1) or not (S_17 = 1) or not (S_56 = 1)) and not (S_6 = 1) and not (S_58 = 1)) or S_56 = 1 and (S_57 = 1 and S_39 = 1 and S_17 = 1 and (not (S_6 = 1) or not (S_58 = 1)) or (not (S_57 = 1) or not (S_39 = 1) or not (S_17 = 1) or not (S_58 = 1)) and not (S_6 = 1) or S_17 = 1 and S_6 = 1 and S_58 = 1 and not (S_57 = 1) and not (S_39 = 1) or S_6 = 1 and S_58 = 1 and not (S_57 = 1) and not (S_39 = 1) and not (S_17 = 1) and not (S_46 = 1) and not (S_67 = 1) and not (S_27 = 1)) or not (S_57 = 1 or S_39 = 1 or S_17 = 1 or S_32 = 1 or S_6 = 1 or S_56 = 1 or S_58 = 1 or S_2 = 1 or S_46 = 1 or S_67 = 1 or S_27 = 1); otherwise 0
   inputs: POR1-2 [cytosol] (dual effect), H2O2 [extracellular] (dual effect), BIR1 [cytosol] (dual effect), CPR3 [extracellular] (activates), SNO1 [cytosol] (dual effect), AceticAcid [extracellular] (dual effect), FVY10 [cytosol] (dual effect), CU2 [extracellular] (activates), YCA1 [cytosol] (dual effect), ROS-CYT [cytosol] (dual effect), DNA-Frag [cytosol] (dual effect)
   DNA-Frag positively regulates Apoptosis [1,4]. ROS-CYT positively regulates Apoptosis [1,5].
- SDP1 [cytosol]: level 1 if S_23 = 1; otherwise 0
   inputs: MSN2-4 [cytosol] (activates)
   *MSN2-4 positively regulates SDP1
- SVF1 [cytosol]: level 1 if S_52 = 1; otherwise 0
   inputs: HK [extracellular] (activates)
   *Housekeeping positively regulates SVF1
- Protosom [cytosol]: level 1 if S_5 = 1; otherwise 0
   inputs: CDC6 [cytosol] (activates)
   *CDC6 positively regulates Protosom complex
- PKA [cytosol]: level 1 if S_40 = 1 or S_21 = 1; otherwise 0
   inputs: RAS2 [cytosol] (activates), Heat [extracellular] (activates)
   Heat and RAS2 both independently positively regulate PKA [1,2,3].
- MCD1-MT [cytosol]: level 1 if S_52 = 1; otherwise 0
   inputs: HK [extracellular] (activates)
   *Housekeeping positively regulates MCD1-MT
- MEC1 [cytosol]: level 1 if S_55 = 1; otherwise 0
   inputs: AbnormalTelomer [extracellular] (activates)
   *Abnormal Telomerase positively regulates MEC1
- YCA1 [cytosol]: level 1 if S_67 = 1 or S_19 = 1 or S_42 = 1 or S_68 = 1 and not (S_3 = 1) or S_28 = 1 or S_45 = 1; otherwise 0
   inputs: MEC1 [cytosol] (activates), Salt [extracellular] (activates), RedActinDyn [extracellular] (activates), ROS-CYT [cytosol] (activates), MT-Frag [cytosol] (activates), CytC-CYT [cytosol] (activates), SRO7 [cytosol] (inhibits)
   *CytC-CYT positively regulates YCA1
- MMI1 [cytosol]: level 1 if S_52 = 1; otherwise 0
   inputs: HK [extracellular] (activates)
   *Housekeeping positively regulates MMI1
- NMA111-NUC [cytosol]: level 1 if S_13 = 1; otherwise 0
   inputs: NMA111-CYT [cytosol] (activates)
   *NMA111-CYT positively regulates NMA111-NUC
- AIF1-MT [cytosol]: level 1 if S_52 = 1; otherwise 0
   inputs: HK [extracellular] (activates)
   *Housekeeping positively regulates AIF1-MT
- NUC1-MT [cytosol]: level 1 if S_39 = 1; otherwise 0
   inputs: H2O2 [extracellular] (activates)
   *H2O2 positively regulates NUC1-MT
- RLM1 [cytosol]: level 1 if S_12 = 1 or S_64 = 1; otherwise 0
   inputs: HOG1 [cytosol] (activates), SLT2 [cytosol] (activates)
   HOG1 and SLT2 independently activate RLM1 [1,2]
- STM1-CYT [cytosol]: level 1 if S_52 = 1; otherwise 0
   inputs: HK [extracellular] (activates)
   *Housekeeping positively regulates STM1-CYT
- Tat-D [cytosol]: level 1 if S_33 = 1; otherwise 0
   inputs: MG2 [extracellular] (activates)
   *MG2 positively regulates Tat-D
- POR1-2 [cytosol]: level 1 if S_52 = 1; otherwise 0
   inputs: HK [extracellular] (activates)
   *Housekeeping positively regulates POR1-2
- FVY10 [cytosol]: level 1 if S_52 = 1; otherwise 0
   inputs: HK [extracellular] (activates)
   *Housekeeping positively regulates FVY10
- ESP1 [cytosol]: level 1 if S_39 = 1; otherwise 0
   inputs: H2O2 [extracellular] (activates)
   *H2O2 positively regulates ESP1
- MCD1-NUC [cytosol]: level 1 if S_59 = 1; otherwise 0
   inputs: ESP1 [cytosol] (activates)
   *ESP1 positively regulates MDC1-NUC
- NUC1-NUC [cytosol]: level 1 if S_62 = 1; otherwise 0
   inputs: KAP123 [cytosol] (activates)
   *KAP123 positively regulates NUC1-NUC
- KAP123 [cytosol]: level 1 if S_50 = 1; otherwise 0
   inputs: NUC1-MT [cytosol] (activates)
   *NUC1-MT positively regulates KAP123
- SOD1 [cytosol]: level 1 if S_40 = 1; otherwise 0
   inputs: Heat [extracellular] (activates)
   *Heat positively regulates SOD1
- HOG1 [cytosol]: level 1 if S_7 = 1 and not (S_65 = 1) or S_16 = 1 or S_65 = 1 and not (S_7 = 1) or not (S_65 = 1 or S_16 = 1 or S_7 = 1); otherwise 0
   inputs: PTP2 [cytosol] (dual effect), Stress [extracellular] (activates), PTP3 [cytosol] (dual effect)
   *PTP2 negatively regulates HOG1 *PTP3 negatively regulates HOG1 *Stress positively regulates HOG1
- PTP2 [cytosol]: level 1 if S_51 = 1; otherwise 0
   inputs: RLM1 [cytosol] (activates)
   The PTP2 protein is positively regulated by RLM1 [1,2].
- CytC-MT [cytosol]: level 1 if S_44 = 1 or S_56 = 1; otherwise 0
   inputs: MCD1-MT [cytosol] (activates), AceticAcid [extracellular] (activates)
   *Acetic Acid positively regulates CytC-MT *MCD1-MT positively regulates CytC-MT
- ROS-CYT [cytosol]: level 1 if S_71 = 1 or S_56 = 1 and not (S_38 = 1) or S_39 = 1 and not (S_38 = 1) or S_39 = 1 and not (S_70 = 1) or S_20 = 1 or S_59 = 1 or S_42 = 1 or S_63 = 1 or S_68 = 1 or S_21 = 1 or S_11 = 1; otherwise 0
   inputs: DesCyclinCCDK8 [cytosol] (activates), H2O2 [extracellular] (activates), ESP1 [cytosol] (activates), Salt [extracellular] (activates), SOD1 [cytosol] (activates), AceticAcid [extracellular] (activates), RAS2 [cytosol] (activates), SVF1 [cytosol] (inhibits), CDC48 [cytosol] (activates), RedActinDyn [extracellular] (activates), EMC4 [cytosol] (inhibits), NDI1 [cytosol] (activates)
   CDC48 , DesCyclinCCDK8 [3], ESP1 [6], RAS2 [2], and NDI1 independently positively regulate ROS-CYT [1]. ROS-CYT is negatively regulated by SVF1 in the presence of H2O2 or Acetic Acid [1,7]. ROS-CYT is negatively regulated by EMC4 when in the presenc
- STM1-NUC [cytosol]: level 1 if S_53 = 1 and not (S_41 = 1); otherwise 0
   inputs: Protosom [cytosol] (inhibits), STM1-CYT [cytosol] (activates)
   *Protosom negatively regulates STM1-NUC in the presence of STM1-CYT
- EMC4 [cytosol]: level 1 if S_52 = 1; otherwise 0
   inputs: HK [extracellular] (activates)
   *Housekeeping positively regulates EMC4
- DesCyclinCCDK8 [cytosol]: level 1 if not (S_12 = 1); otherwise 0
   inputs: SLT2 [cytosol] (inhibits)
   *SLT2 negatively regulates DesCyclinCCDK8
- CAMP [cytosol]: level 1 if S_10 = 1 or S_25 = 1; otherwise 0
   inputs: TOR1 [cytosol] (activates), AdenylateCyclase [cytosol] (activates)
   *AdenylateCyclase positively regulates cAMP *TOR1 positively regulates cAMP
- HOS3 [cytosol]: level 1 if S_39 = 1; otherwise 0
   inputs: H2O2 [extracellular] (activates)
   *H2O2 positively regulates HOS3